1,2-di-(9Z-octadecenoyl)-sn-glycero-3-cytidine-5'-diphosphate + 1D-myo-inositol 3-phosphate = 1,2-di-(9Z-octadecenoyl)-sn-glycero-3-phospho-(1D-myo-inositol-3-phosphate) + CMP + H(+)
Rhea reaction RHEA:61216

Left side:
- 1,2-di-(9Z-octadecenoyl)-sn-glycero-3-cytidine-5'-diphosphate [CDP-1,2-dioleoyl-sn-glycerol(2−)]: CHEBI:85356; formula C48H83N3O15P2, charge -2; SMILES CCCCCCCC/C=C\CCCCCCCC(=O)OC[C@H](COP(=O)([O-])OP(=O)([O-])OC[C@H]1O[C@@H](n2ccc(N)nc2=O)[C@H](O)[C@@H]1O)OC(=O)CCCCCCC/C=C\CCCCCCCC
- 1D-myo-inositol 3-phosphate [1D-myo-inositol 3-phosphate(2−)]: CHEBI:58401; formula C6H11O9P, charge -2; SMILES O=P([O-])([O-])O[C@@H]1[C@@H](O)[C@H](O)[C@@H](O)[C@H](O)[C@@H]1O
Right side:
- 1,2-di-(9Z-octadecenoyl)-sn-glycero-3-phospho-(1D-myo-inositol-3-phosphate) [1,2-dioleoyl-sn-glycero-3-phospho-(1D-myo-inositol-3'-phosphate)(3−)]: CHEBI:144472; formula C45H81O16P2, charge -3; SMILES CCCCCCCC/C=C\CCCCCCCC(=O)OC[C@H](COP(=O)([O-])O[C@@H]1[C@H](O)[C@H](OP(=O)([O-])[O-])[C@@H](O)[C@H](O)[C@H]1O)OC(=O)CCCCCCC/C=C\CCCCCCCC
- CMP [cytidine 5'-monophosphate(2−)]: CHEBI:60377; formula C9H12N3O8P, charge -2; SMILES Nc1ccn([C@@H]2O[C@H](COP(=O)([O-])[O-])[C@@H](O)[C@H]2O)c(=O)n1
- H(+) [hydron]: CHEBI:15378; formula H, charge 1; SMILES [H+]
Reaction SMILES (left to right): CCCCCCCC/C=C\CCCCCCCC(=O)OC[C@H](COP(=O)([O-])OP(=O)([O-])OC[C@H]1O[C@@H](N2C=CC(N)=NC2=O)[C@H](O)[C@@H]1O)OC(=O)CCCCCCC/C=C\CCCCCCCC.O=P([O-])([O-])O[C@@H]1[C@@H](O)[C@H](O)[C@@H](O)[C@H](O)[C@@H]1O>>CCCCCCCC/C=C\CCCCCCCC(=O)OC[C@H](COP(=O)([O-])O[C@@H]1[C@H](O)[C@H](OP(=O)([O-])[O-])[C@@H](O)[C@H](O)[C@H]1O)OC(=O)CCCCCCC/C=C\CCCCCCCC.NC1=NC(=O)N([C@@H]2O[C@H](COP(=O)([O-])[O-])[C@@H](O)[C@H]2O)C=C1.[H+]
Status: approved, chemically balanced.
Specific form of: a CDP-1,2-diacyl-sn-glycerol + 1D-myo-inositol 3-phosphate = a 1,2-diacyl-sn-glycero-3-phospho-(1D-myo-inositol-3-phosphate) + CMP + H(+) (RHEA:60504)

Enzymes curated in Swiss-Prot (10 proteins, 10 organisms):
- Corynebacterium glutamicum (strain ATCC 13032 / DSM 20300 / JCM 1318 / BCRC 11384 / CCUG 27702 / LMG 3730 / NBRC 12168 / NCIMB 10025 / NRRL B-2784 / 534): Cgl1669, Phosphatidylinositol phosphate synthase (Q8NPZ2; experimental; PMID:24269814)
- Cutibacterium acnes (strain DSM 16379 / KPA171202) (Propionibacterium acnes): PPA1078, Phosphatidylinositol phosphate synthase (Q6A8U1; experimental; PMID:24269814)
- Mycobacterium bovis (strain BCG / Pasteur 1173P2): pgsA1, Phosphatidylinositol phosphate synthase (A0A0H3MFZ3; experimental; PMID:20798167, PMID:23225597)
- Mycobacterium marinum (strain ATCC BAA-535 / M): pgsA1, Phosphatidylinositol phosphate synthase (B2HM76; experimental; PMID:20798167)
- Mycobacterium tuberculosis (strain ATCC 25618 / H37Rv): pgsA1, Phosphatidylinositol phosphate synthase (P9WPG7; experimental; PMID:26510127, PMID:31098408)
- Mycobacteroides abscessus (strain ATCC 19977 / DSM 44196 / CCUG 20993 / CIP 104536 / JCM 13569 / NCTC 13031 / TMC 1543 / L948) (Mycobacterium abscessus): MAB_2896c, Phosphatidylinositol phosphate synthase (B1MCK4; experimental; PMID:20798167)
- Mycolicibacterium smegmatis (strain ATCC 700084 / mc(2)155) (Mycobacterium smegmatis): pgsA, Phosphatidylinositol phosphate synthase (Q9F7Y9; experimental; PMID:20798167)
- Streptomyces avermitilis (strain ATCC 31267 / DSM 46492 / JCM 5070 / NBRC 14893 / NCIMB 12804 / NRRL 8165 / MA-4680): pgsA2, Phosphatidylinositol phosphate synthase (Q827U4; experimental; PMID:24269814)
- Bacteroides thetaiotaomicron (strain ATCC 29148 / DSM 2079 / JCM 5827 / CCUG 10774 / NCTC 10582 / VPI-5482 / E50): BT_1523, Phosphatidylinositol phosphate synthase (Q8A7K1; by similarity)
- Mycobacterium tuberculosis (strain CDC 1551 / Oshkosh): pgsA1, Phosphatidylinositol phosphate synthase (P9WPG6; by similarity)

Literature: PMID:26510127, PMID:20798167, PMID:31098408, PMID:23225597
